NEK7 (NIMA related kinase 7)
Homo sapiens, PhosphoSitePlus regulatory sites

Protein type: EC 2.7.11.1; KINASE; Kinase, protein; Protein kinase, Other; Protein kinase, Ser/Thr (non-receptor)
UniProt: Q8TDX7

Modified sites with a known effect (2):
- Y97 phosphorylation: NHPNVIKyYASFIED | domain Pkinase | function: enzymatic activity, inhibited; protein conformation | process: apoptosis, altered | note: autoinhibition | PMID 19941817
- S204 phosphorylation: VGTPYYMsPERIHEN | domain Pkinase | function: molecular association, regulation | protein binding: NLRP3 (disrupted) | PMID 31762063
